Organism: Bos taurus
Type: enzyme
EC: 2.4.2.7
General function: Nucleotide transport and metabolism
Specific function: Catalyzes a salvage reaction resulting in the formation of AMP, that is energically less costly than de novo synthesis.

Reactions:
Guanosine monophosphate + Pyrophosphate <=> Guanine + Phosphoribosyl pyrophosphate
Adenosine monophosphate + Pyrophosphate <=> Adenine + Phosphoribosyl pyrophosphate
AICAR + Pyrophosphate <=> 5-Aminoimidazole-4-carboxamide + Phosphoribosyl pyrophosphate

Pathways:
AMP biosynthesis via salvage pathway; AMP from adenine: step 1/1; Purine Metabolism (SMP0087239)

Associated metabolites:
Adenine; Pyrophosphate; 7-Methyladenine

Protein: Adenine phosphoribosyltransferase (gene APRT, UniProt Q56JW4, BMDBP00108)